TGF-beta-1 complex
Organism: Homo sapiens
Complex Portal accession: CPX-602
Also called: TGF-beta-1 homodimer; TGFB1 complex; TGFB1 homodimer; Transforming growth factor beta-1
Assembly: Homodimer

Cytokine complex that plays an important role in embryogenesis, tissue development, cell proliferation, differentiation and maturation, immune regulation and carcinogenesis. Binding to form its receptor complex (CPX-529) results in the phosphorylation of TGFBR1 on Thr-185 and Thr-186 by the constitutively active TGFBR2. Activated TGFBR1 phosphorylates SMAD2 (Q15796) which dissociates from the receptor and activates the canonical SMAD-dependent TGF-beta signaling cascade. Plays an important role in bone remodeling as it is a potent stimulator of osteoblastic bone formation, causing chemotaxis, proliferation and differentiation in committed osteoblasts.

Properties: In the endoplasmic reticulum, two monomers noncovalently associate, and both the prodomain and growth factor domain are covalently linked into disulfide-linked dimers, with the prodomain dimer surrounding the growth factor dimer. The prodomain arm domain in one monomer is linked to the growth factor that interacts with the arm domain in the other monomer in the dimer. The 390 amino acid precursor protein is post-translationally cleaved yielding a 112 C-terminal residue protein which forms a 25 kDa homodimer. Buried surface: 1377 A2.

Gene Ontology: transforming growth factor beta complex (GO:0099126); transforming growth factor beta receptor binding (GO:0005160); transforming growth factor beta receptor signaling pathway (GO:0007179); extracellular matrix structural constituent (GO:0005201); extracellular matrix (GO:0031012)

Components:
- TGFB1 processed chain (Transforming growth factor beta-1 proprotein, UniProt P01137-PRO_0000033763), 2 copies

Disease: Cancer [MONDO:0004992]: a malignant neoplasm in which new abnormal tissue grow by excessive cellular division and proliferation more rapidly than normal and continues to grow after the stimuli that initiated the new growth cease. TGFbeta acts as tumor suppressor in normal epithelium inhibiting cell proliferation and induces apoptosis. In later stages of tumor progression TGF-beta signaling has pro-oncogenic function.; Camurati-Englemann disease (CED) [MONDO:0007542]: is a rare, clinically variable bone dysplasia syndrome characterized by hyperostosis of the long bones, skull, spine and pelvis, associated with severe pain in the extremities, a wide-based waddling gait, joint contractures, muscle weakness and easy fatigability. In more than 90% of patients, mutations in the transforming growth factor TGFB1 gene (19q13.1) are detected.
Reactome: R-HSA-170852
PDB structures: 5vqp, 6p7j, 1kla, 1kld, 1klc, 4kv5
Evidence: physical interaction evidence used in manual assertion (ECO:0000353)
References: PMID 29109152, PMID 25209176, PMID 22943793, PMID 8679613, PMID 20207738, PMID 1333888, PMID 12065756, PMID 23979707